Complex: ISLR2-ROCK1 complex
Species: Homo sapiens
Database: CORUM
Description: Linx/Rho-kinase complex could be at least relevant to the regulation of cell body size and neurite extension, which may have a role in the development of brain architecture and neuronal connectivity (PMID:29739947).
Synonyms: LINX-ROCK1 complex
Cell line: 293FT cells; neuroblastoma cells
Purification: coimmunoprecipitation
Reference: PMID 29739947

Subunits (2):
- ISLR2 (immunoglobulin superfamily containing leucine rich repeat 2): Immunoglobulin superfamily containing leucine-rich repeat protein 2
- ROCK1 (Rho associated coiled-coil containing protein kinase 1): Rho-associated protein kinase 1
